TRIM60 (Homo sapiens): relations recorded in Comparative Toxicogenomics Database

TRIM60 is affected by Arsenic [PMID 25304211]; Resveratrol [PMID 23557933]; benzo[a]pyrene [PMID 27901495]; fonofos [PMID 22847954]; parathion [PMID 22847954]; terbufos [PMID 22847954]; valproic acid [PMID 29154799].